Organism: Rattus norvegicus
Source: CORUM 5.0

Subunits:
1. Fosb
2. Junb

Complex: Fosb-Junb DNA-protein complex